# Atazanavir and cobicistat
KEGG drug D10753
Also called: Evotaz (TN)

Properties
* Component: (Atazanavir sulfate | Atazanavir), Cobicistat

Efficacy
* Antiviral

Diseases
* HIV-1 infection

Targets
* HIV protease

Pathways of the targets
* Viral genome structure (ko03230)
* Viral life cycle - HIV-1 (ko03250)

Metabolism
* Enzyme: CYP3A4

Interactions
* CYP inhibition: CYP3A, CYP2D6; CYP2C8
* Enzyme inhibition: UGT1A1
* Transporter inhibition: ABCB1, ABCG2, SLCO1B1, SLCO1B3

Class
* Antiviral
* DG03107  Anti-HIV agent
* Metabolizing enzyme substrate
* DG01633  CYP3A/CYP3A4 substrate
* DG02913  CYP3A4 substrate
* Metabolizing enzyme inhibitor
* DG01641  CYP2C8 inhibitor
* DG01645  CYP2D6 inhibitor
* DG02852  CYP3A/CYP3A4 inhibitor
* DG02887  UGT1A1 inhibitor
* Transporter inhibitor
* DG01622  ABCB1 inhibitor
* DG02862  ABCG2 inhibitor
* DG02865  SLCO1B1 inhibitor
* DG02907  SLCO1B3 inhibitor

Classification
* Anatomical Therapeutic Chemical (ATC) classification > J ANTIINFECTIVES FOR SYSTEMIC USE > J05 ANTIVIRALS FOR SYSTEMIC USE > J05A DIRECT ACTING ANTIVIRALS > J05AR Antivirals for treatment of HIV infections, combinations > J05AR15 Atazanavir and cobicistat
* USP drug classification > Antivirals > Anti-HIV Combinations > Atazanavir Sulfate/ Cobicistat
* Drug groups > Antiviral > DG03107  Anti-HIV agent
* Drug groups > Metabolizing enzyme substrate > DG01633  CYP3A/CYP3A4 substrate > DG02913  CYP3A4 substrate
* Drug groups > Metabolizing enzyme inhibitor > DG01641  CYP2C8 inhibitor
* Drug groups > Metabolizing enzyme inhibitor > DG01645  CYP2D6 inhibitor
* Drug groups > Metabolizing enzyme inhibitor > DG02852  CYP3A/CYP3A4 inhibitor
* Drug groups > Metabolizing enzyme inhibitor > DG02887  UGT1A1 inhibitor
* Drug groups > Transporter inhibitor > DG01622  ABCB1 inhibitor
* Drug groups > Transporter inhibitor > DG02862  ABCG2 inhibitor
* Drug groups > Transporter inhibitor > DG02865  SLCO1B1 inhibitor
* Drug groups > Transporter inhibitor > DG02907  SLCO1B3 inhibitor
* Antimicrobials > Antivirals > Polyprotein cleavage inhibitor > HIV protease inhibitor
* New drug approvals in Europe [br08329.html] > European public assessment reports (EPAR) authorised medicine
* Drug metabolizing enzymes and transporters [br08309.html] > Drug metabolizing enzymes
* Drug metabolizing enzymes and transporters [br08309.html] > Drug transporters

Comment
* Atazanavir is an inhibitor of CYP3A and UGT1A1 and a weak inhibitor of CYP2C8.
* Cobicistat is an inhibitor of CYP3A and CYP2D6. The transporters that cobicistat inhibits include P-glycoprotein (P-gp), BCRP, OATP1B1 and OATP1B3.
* Atazanavir and cobicistat are CYP3A4 substrates.
* ATC code: J05AR15
* Product: D10753<US>

Cross-references
* PubChem: 273220349
